MNXR173107: D-Glucose-1-phosphate:riboflavin 5'-phosphotransferase

Reaction: alpha-D-glucose + FMN = alpha-D-glucose 1-phosphate + 3 H(+) + riboflavin
Mass and charge balanced.
Compounds:
- alpha-D-glucose (MNXM1105027; chebi:17925), C6H12O6, charge 0, SMILES OC[C@H]1O[C@H](O)[C@H](O)[C@@H](O)[C@@H]1O
- FMN (MNXM1364147; chebi:17621), C17H21N4O9P, charge 0, SMILES CC1=C(C)C=C2C(=C1)N=C1C(=O)NC(=O)N=C1N2C[C@H](O)[C@H](O)[C@H](O)COP(=O)(O)O
- alpha-D-glucose 1-phosphate (MNXM1364214; chebi:58601), C6H11O9P, charge -2, SMILES O=P([O-])([O-])O[C@H]1O[C@H](CO)[C@@H](O)[C@H](O)[C@H]1O
- H(+) (MNXM1; mnx:PROTON), H, charge 1, SMILES [H+]
- riboflavin (MNXM270; chebi:57986), C17H19N4O6, charge -1, SMILES CC1=C(C)C=C2C(=C1)N=C1C(=O)[N-]C(=O)N=C1N2C[C@H](O)[C@H](O)[C@H](O)CO
EC numbers: 2.7.1.42 (riboflavin phosphotransferase)

The same reaction in each source database:
- ModelSEED rxn15052 (D-Glucose-1-phosphate:riboflavin 5'-phosphotransferase; R00550): H+ + Glucose-1-phosphate + Riboflavin = FMN + alpha-D-Glucose
